Relations of Homo sapiens RNASEH2B in Comparative Toxicogenomics Database, through Pathway Commons
Gene-to-gene relations here were derived automatically, often by joining two papers through a shared chemical. They need not mean that one gene acts on the other.

RNASEH2B has its expression controlled by NOG [PMID 27188386].
RNASEH2B has its state changed by OGA.
RNASEH2B is affected by 2,3,7,8-tetrachlorodibenzodioxine [PMID 22574217]; 2-methylcholine [PMID 21179406]; Arsenic [PMID 25304211]; CH-223191 [PMID 29704546]; acrolein [PMID 32699268]; aflatoxin B1 [PMID 30157460]; all-trans-retinoic acid [PMID 33167477]; alpha-pinene [PMID 32699268]; aristolochic acid A [PMID 33212167]; benzo[a]pyrene [PMID 21632981]; calcitriol [PMID 21592394]; cisplatin [PMID 27392435]; cobalt dichloride [PMID 19320972, 24386269]; copper(II) sulfate [PMID 19549813]; dicrotophos [PMID 28302478]; dorsomorphin [PMID 27188386]; enzyme inhibitor [PMID 23301498]; formaldehyde [PMID 23649840]; gallic acid [PMID 34408198]; hydrogen peroxide [PMID 21179406]; methylmercury chloride [PMID 28001369]; ozone [PMID 32699268]; phenylmercury acetate [PMID 26272509, 27188386]; temozolomide [PMID 31758290]; testosterone [PMID 21592394].
RNASEH2B is affected by volatile organic compound [PMID 32699268].